Pramipexole alleviates ferroptosis in HT22 cells induced by oxygen–glucose deprivation/reoxygenation via the Nrf2/SLC7A11/GPX4 pathway
PMC13047050

Candidate Homo sapiens genes, from OCR of the figure and alias matching: STEAP3, SLC7A11, GPX4
